aromatic-L-amino-acid decarboxylase
Rhea reaction RHEA:18533

Enzyme classification: EC 4.1.1.28, aromatic-L-amino-acid decarboxylase
Equation: 5-hydroxy-L-tryptophan + H(+) = serotonin + CO2
Participants:
- 5-hydroxy-L-tryptophan [5-hydroxy-L-tryptophan zwitterion]: CHEBI:58266; formula C11H12N2O3, charge 0; SMILES [NH3+][C@@H](Cc1c[nH]c2ccc(O)cc12)C(=O)[O-]
- H(+) [hydron]: CHEBI:15378; formula H, charge 1; SMILES [H+]
- serotonin [serotonin(1+)]: CHEBI:350546; formula C10H13N2O, charge 1; SMILES [NH3+]CCc1c[nH]c2ccc(O)cc12
- CO2 [carbon dioxide]: CHEBI:16526; formula CO2, charge 0; SMILES O=C=O
Reaction SMILES (left to right): [NH3+][C@@H](CC1=CNC2=C1C=C(O)C=C2)C(=O)[O-].[H+]>>[NH3+]CCC1=CNC2=CC=C(O)C=C12.O=C=O
Status: approved, chemically balanced.
Gene Ontology function: GO:0036467 5-hydroxy-L-tryptophan decarboxylase activity
Cross-references: Reactome R-HSA-209859.2; MetaCyc RXN3DJ-170; KEGG R02701

Enzymes curated in Swiss-Prot (18 proteins, 15 organisms):
- Bacillus atrophaeus: Aromatic-L-amino-acid decarboxylase (I0DFJ0; experimental; PMID:33713143)
- Catharanthus roseus (Madagascar periwinkle) (Vinca rosea): TDC, Aromatic-L-amino-acid decarboxylase (P17770; physiological direction left-to-right; experimental; PMID:23204519)
- Oryza sativa subsp. japonica (Rice): TDC1, Tryptophan decarboxylase 1 (Q6ZJK7; physiological direction left-to-right; experimental; PMID:32595985)
- Rattus norvegicus (Rat): Ddc, Aromatic-L-amino-acid decarboxylase (P14173; physiological direction left-to-right; experimental; PMID:11358515, PMID:8889823)
- Sus scrofa (Pig): DDC, Aromatic-L-amino-acid decarboxylase (P80041; physiological direction left-to-right; experimental; PMID:8670114)
- Bos taurus (Bovine): DDC, Aromatic-L-amino-acid decarboxylase (P27718; by similarity)
- Caenorhabditis elegans: hdl-1, Probable aromatic-L-amino-acid decarboxylase (P34751)
- Cavia porcellus (Guinea pig): DDC, Aromatic-L-amino-acid decarboxylase (P22781; by similarity)
- Drosophila lebanonensis (Fruit fly) (Scaptodrosophila lebanonensis): Ddc, Aromatic-L-amino-acid decarboxylase (O96571; by similarity)
- Drosophila melanogaster (Fruit fly): Ddc, Aromatic-L-amino-acid decarboxylase (P05031)
- Drosophila simulans (Fruit fly): Ddc, Aromatic-L-amino-acid decarboxylase (O96567; by similarity)
- Homo sapiens (Human): DDC, Aromatic-L-amino-acid decarboxylase (P20711; by similarity)
- Manduca sexta (Tobacco hawkmoth) (Tobacco hornworm): Ddc, Aromatic-L-amino-acid decarboxylase (P48861)
- Mus musculus (Mouse): Ddc, Aromatic-L-amino-acid decarboxylase (O88533; by similarity)
- Papaver somniferum (Opium poppy): TYDC1, Tyrosine/DOPA decarboxylase 1 (P54768); TYDC2, Tyrosine/DOPA decarboxylase 2 (P54769); TYDC3, Tyrosine/DOPA decarboxylase 3 (P54770); TYDC5, Tyrosine/DOPA decarboxylase 5 (P54771)

Literature: PMID:1540578
